Reaction: dTDP-3-amino-2,3,6-trideoxy-C-methyl-D-erythro-hexopyranos-4-ulose <-> dTDP-L-4-oxovancosamine (SABIO-RK)
Pathways: Biosynthesis of nucleotide sugars; Biosynthesis of secondary metabolites; Biosynthesis of vancomycin group antibiotics; Metabolic pathways
KEGG Reaction: R06628